Possible Homo sapiens genes, matched automatically to the figure's text: VEGFA, GRB2, KDR, SOS1, FRS2, FGFR1, NF1, BRAF, CCND1, CDK4, CDK6

Caption: Pathway summary of altered genes in this case with a focus on the MAPK signalling pathway. Mutated genes in this patient are coloured red and unaffected genes are coloured blue
Paper: Novel paediatric case of a spinal high-grade astrocytoma with piloid features in a patient with Noonan Syndrome. Jordan Staunton, et al. NPJ Precis Oncol. 2024;8(NA). PMC11490609, F4
Pathway figure: MAPK pathway activation in zccs1703
